# protein virilizer
KEGG ortholog K22910
Symbol: VIRMA

Functional classification:
KEGG Orthology (KO) > Brite Hierarchies > Protein families: genetic information processing > Messenger RNA biogenesis
Messenger RNA biogenesis > Eukaryotic type > mRNA processing factors > 3' end processing > N6-methyltransferase complex

Genes in model organisms:
Homo sapiens (human): VIRMA
Mus musculus (house mouse): Virma
Drosophila melanogaster (fruit fly): vir
Rattus norvegicus (rat): Virma
Danio rerio (zebrafish): virma

References:
Yue Y et al. VIRMA mediates preferential m(6)A mRNA methylation in 3'UTR and near stop codon and associates with alternative polyadenylation. Cell Discov 4:10 (2018) PMID:29507755
Niessen M et al. Molecular identification of virilizer, a gene required for the expression of the sex-determining gene Sex-lethal in Drosophila melanogaster. Genetics 157:679-88 (2001) PMID:11156988
